SAT1 (Homo sapiens): relations recorded in Recon X
Pathway Commons derived these pairs by rule from the database's reactions. Any PMIDs belong to those reactions, and may not test the pair.

SAT1 catalyses a step that follows the step catalysed by AACS [PMID 10843999, 12623130, 12803540]; ACAT2 [PMID 7873553, 12803540, 15733928]; ACLY [PMID 1371749, 1985966, 2295639, 7873553, 8360194, 12803540 and 8 more]; ACOT12 [PMID 238571, 2901103, 10843999, 12803540, 14086739]; ACSS2 [PMID 1985966, 7873553, 8360194, 10843999, 12623130, 12803540 and 1 more]; CHAT [PMID 10861222, 12803540]; FASN [PMID 11756679, 12803540, 15507492]; MLYCD [PMID 7873553, 10455107, 12803540]; ODC1 [PMID 2317811, 2318872, 10623504, 12803540]; SLC33A1 [PMID 12739170, 12803540].
SAT1 catalyses a step that precedes the step catalysed by AACS [PMID 1985966, 7061490, 7873553, 8360194, 10843999, 12623130 and 4 more]; ACAT2 [PMID 7873553, 12803540, 15733928]; ACLY [PMID 1371749, 1985966, 2295639, 7873553, 8360194, 12803540 and 8 more]; ACOT12 [PMID 238571, 2901103, 10843999, 12803540, 14086739]; ACOT6 [PMID 9153233, 10092594, 10578051, 10817395, 10944470, 11013297 and 5 more]; ACP2 [PMID 3741411, 6884990, 10884298, 12239217, 12543708, 12803540 and 1 more]; ACP3 [PMID 3741411, 6884990, 10884298, 12239217, 12543708, 12803540 and 1 more]; ACP5 [PMID 3741411, 6884990, 10884298, 12239217, 12543708, 12803540 and 1 more]; ACP6 [PMID 3741411, 6884990, 10884298, 12239217, 12543708, 12803540 and 1 more]; ACSBG2 [PMID 1985966, 7873553, 8360194, 10954726, 12803540, 12975357 and 4 more]; ACSL1 [PMID 1531127, 1985966, 7873553, 8360194, 10548543, 12803540 and 4 more]; ACSL3 [PMID 1531127, 1985966, 7873553, 8360194, 10548543, 11889465 and 8 more]; ACSL4 [PMID 1985966, 8360194, 11889465, 12525535, 12803540, 15292367 and 3 more]; ACSL5 [PMID 1531127, 1985966, 8360194, 10548543, 12803540, 15784477 and 2 more]; ACSS2 [PMID 1985966, 7873553, 8360194, 10843999, 12623130, 12803540 and 1 more]; ALDH1A3 [PMID 6884990, 12803540, 12810727]; ALDH3A1 [PMID 6884990, 7873553, 12803540, 12810727]; ALDH3B1 [PMID 6884990, 7873553, 12803540, 12810727]; ALDH3B2 [PMID 6884990, 7873553, 12803540, 12810727]; ALPG [PMID 3741411, 6884990, 10884298, 12239217, 12543708, 12803540 and 1 more]; ALPI [PMID 3741411, 6884990, 10884298, 12239217, 12543708, 12803540 and 1 more]; ALPL [PMID 3741411, 6884990, 10884298, 12239217, 12543708, 12803540 and 1 more]; ALPP [PMID 3741411, 6884990, 10884298, 12239217, 12543708, 12803540 and 1 more]; AOC2 [PMID 4156831, 12803540]; AOC3 [PMID 4156831, 7873553, 12803540].
SAT1 catalyses a step that precedes the step catalysed by BAAT [PMID 9153233, 10092594, 10578051, 10817395, 10884298, 10944470 and 7 more]; CHAT [PMID 10861222, 12803540]; CPT1A [PMID 44, 3955080, 7551818, 7873553, 7977144, 8214594 and 31 more]; CPT1B [PMID 44, 3955080, 7551818, 7873553, 7977144, 8214594 and 31 more]; CPT1C [PMID 44, 3955080, 7551818, 7873553, 7977144, 8214594 and 30 more]; CPT2 [PMID 44, 1528846, 3955080, 7551818, 7873553, 7977144 and 31 more]; ENPP1 [PMID 3741411, 6884990, 10884298, 12239217, 12543708, 12803540 and 1 more]; FASN [PMID 11756679, 12803540, 15507492]; GLYCTK [PMID 4561013, 12803540, 12815048]; GPD2 [PMID 1924964, 2009071, 2884217, 7341659, 10843999, 12803540]; IDH1 [PMID 1735445, 1988962, 2355017, 6361812, 7892212, 12803540]; IDH2 [PMID 1735445, 1988962, 2355017, 6361812, 7892212, 12803540]; LEFTY1 [PMID 438652, 6173037, 10749848, 10884298, 12803540, 15026425]; MAOA [PMID 4156831, 12803540]; MAOB [PMID 4156831, 12803540]; NUDT12 [PMID 3741411, 6884990, 10884298, 12239217, 12543708, 12803540 and 1 more]; PYCR1 [PMID 438652, 6173037, 10749848, 10884298, 12803540, 15026425]; PYCR2 [PMID 438652, 6173037, 10749848, 10884298, 12803540, 15026425]; PYCR3 [PMID 438652, 6173037, 10749848, 10884298, 12803540, 15026425]; SLC25A16 [PMID 1985966, 8360194, 11158296, 12803540, 14598172, 15784477 and 2 more]; SLC27A2 [PMID 1985966, 7873553, 8360194, 10198260, 10479480, 10749848 and 10 more]; SLC27A3 [PMID 12803540, 16357361, 16868315, 17495600, 17901542]; SLC27A4 [PMID 9, 2009, 7873553, 10518211, 12803540, 12856180 and 6 more]; SLC27A5 [PMID 1985966, 7873553, 8360194, 10479480, 10749848, 11980911 and 6 more]; SLC27A6 [PMID 12803540, 16357361, 16868315, 17495600, 17901542].
SAT1 controls consumption of 1,4-butanediammonium [PMID 12803540]; acetyl-CoA(4-) [PMID 1985966, 7873553, 8360194, 12803540, 15784477].
SAT1 controls production of N-acetylputrescinium [PMID 12803540]; coenzyme A(4-) [PMID 1985966, 7873553, 8360194, 12803540, 15784477].